Phosphorylated G2/mitotic-specific cyclin-2 CLB2 (G2/mitotic-specific cyclin-2 CLB2, CLB2, UniProt P24869)

Organism: Saccharomyces cerevisiae S288C
Modifications: Phosphate on CLB2

Regulation:
Mitosis inhibitor protein kinase SWE1 activates (+) Phosphorylated G2/mitotic-specific cyclin-2 CLB2

Function:
B-type cyclin involved in cell cycle progression; activates Cdc28p to promote the transition from G2 to M phase; accumulates during G2 and M, then targeted via a destruction box motif for ubiquitin-mediated degradation by the proteasome; CLB2 has a paralog, CLB1, that arose from the whole genome duplication. - Yeast Genome